Participants:
- balenine [balenine zwitterion]: CHEBI:232060; formula C10H16N4O3, charge 0; SMILES Cn1cnc(C[C@H](NC(=O)CC[NH3+])C(=O)[O-])c1
- H2O [water]: CHEBI:15377; formula H2O, charge 0; SMILES O
- N(tele)-methyl-L-histidine [Nτ-methyl-L-histidine zwitterion]: CHEBI:192560; formula C7H11N3O2, charge 0; SMILES Cn1cnc(C[C@H]([NH3+])C(=O)[O-])c1
- beta-alanine [β-alanine zwitterion]: CHEBI:57966; formula C3H7NO2, charge 0; SMILES [NH3+]CCC(=O)[O-]
Reaction SMILES (left to right): CN1C=NC(C[C@H](NC(=O)CC[NH3+])C(=O)[O-])=C1.[H]O[H]>>CN1C=NC(C[C@H]([NH3+])C(=O)[O-])=C1.[NH3+]CCC(=O)[O-]
Status: approved, chemically balanced.

Literature: PMID:17261377

These participants make up RHEA:82015: balenine + H2O = N(tele)-methyl-L-histidine + beta-alanine
